Reactions and enzymes of one metabolic pathway
- S-linalool synthase (EC 4.2.3.25) [Arabidopsis thaliana TPS14]; R-linalool synthase (EC 4.2.3.26); (3S,6E)-nerolidol synthase (EC 4.2.3.48); (3R,6E)-nerolidol synthase (EC 4.2.3.49): (2E,6E)-farnesyl diphosphate + H2O = (3S,6E)-nerolidol + diphosphate
   note: multi-step reaction; natural substrates, multi-step reaction
   ids: KEGG R08374; MetaCyc RXN-11575,RXN-8616; SABIO-RK 14620; BRENDA BR49344,BR49345
- dimethylnonatriene synthase (EC 1.14.14.59) [Arabidopsis thaliana CYP82G1]: (3S,6E)-nerolidol + reduced [NADPH-hemoprotein reductase] + dioxygen = (3E)-4,8-dimethylnona-1,3,7-triene + but-3-en-2-one + oxidized [NADPH-hemoprotein reductase] + H2O
   note: natural substrates, generic, protein
   ids: MetaCyc RXN-11911
-  (EC 1.14.13): H+ + (3R,6E)-nerolidol + NADPH + dioxygen = (3E)-4,8-dimethylnona-1,3,7-triene + but-3-en-2-one + NADP+ + H2O
   note: natural substrates
   ids: MetaCyc RXN-8619
Gene names in square brackets are Swiss-Prot proteins with that EC number.

Pathway: (3E)-4,8-dimethylnona-1,3,7-triene biosynthesis I (MetaCyc pathway; reactions matched in BKMS-react)